DIXDC1 (Homo sapiens): relations recorded in PhosphoSitePlus

DIXDC1 has its phosphorylation controlled by MARK1 [PMID 23312004, 23749302, 27829159].